# PCDHGB5
Type: protein
Organism: Homo sapiens
Identifier: Q9Y5G0
Protein name: Protocadherin gamma-B5

Curated causal relations that act on it:
- PCDHA10 (Protocadherin alpha-10) up-regulates the activity of PCDHGB5 by binding.
  Evidence (PMID 16697637; Homo sapiens, central nervous system): The clustered protocadherins comprise the largest subfamily of the cadherin superfamily and are predominantly expressed in the nervous system. Pcdh-alpha proteins interact with beta1-integrin to promote cell adhesion. They also form oligomers with Pcdh-gamma proteins at the same membrane sites.
- PCDHA2 (Protocadherin alpha-2) up-regulates the activity of PCDHGB5 by binding.
  Evidence (PMID 16697637; Homo sapiens, central nervous system): The clustered protocadherins comprise the largest subfamily of the cadherin superfamily and are predominantly expressed in the nervous system. Pcdh-alpha proteins interact with beta1-integrin to promote cell adhesion. They also form oligomers with Pcdh-gamma proteins at the same membrane sites.